MNXR183227: reaction in the MetaNetX namespace

Reaction: beta-D-GlcA-(1->4)-alpha-D-GlcNAc6S-(1->4)-D-GlcA (MNXM103136) + 2 H(+) (MNXM1) + sulfate (MNXM58) = beta-D-GlcA2S-(1->4)-alpha-D-GlcNAc6S-(1->4)-D-GlcA (MNXM103137) + H2O (WATER)
Mass and charge balanced.
Compounds:
- beta-D-GlcA-(1->4)-alpha-D-GlcNAc6S-(1->4)-D-GlcA (MNXM103136; chebi:65144), C20H31NO21S, charge 0, SMILES CC(=O)N[C@H]1[C@@H](O[C@H]2[C@H](O)[C@@H](O)C(O)O[C@@H]2C(=O)O)O[C@H](COS(=O)(=O)O)[C@@H](O[C@@H]2O[C@H](C(=O)O)[C@@H](O)[C@H](O)[C@H]2O)[C@@H]1O
- H(+) (MNXM1; mnx:PROTON), H, charge 1, SMILES [H+]
- sulfate (MNXM58; chebi:16189), O4S, charge -2, SMILES O=S(=O)([O-])[O-]
- beta-D-GlcA2S-(1->4)-alpha-D-GlcNAc6S-(1->4)-D-GlcA (MNXM103137; chebi:65143), C20H31NO24S2, charge 0, SMILES CC(=O)N[C@H]1[C@@H](O[C@H]2[C@H](O)[C@@H](O)C(O)O[C@@H]2C(=O)O)O[C@H](COS(=O)(=O)O)[C@@H](O[C@@H]2O[C@H](C(=O)O)[C@@H](O)[C@H](O)[C@H]2OS(=O)(=O)O)[C@@H]1O
- H2O (WATER; mnx:WATER), H2O, charge 0, SMILES [H]O[H]

The same reaction in each source database:
- ModelSEED rxn39871: H2O + (GlcA)2(GlcNAc)1(S)2 = Sulfate + (GlcA)2(GlcNAc)1(S)1
